Foxp4 (MGI:MGI:1921373)
GO-CAM causal activity model. Organism: Mus musculus.

Annotated activities:
- Foxp4 has DNA binding [PMID 14701752]
- Foxp4 has identical protein binding; input Foxp4 [PMID 14701752]
- Foxp4 acts causally upstream of or within regulation of lung goblet cell differentiation [PMID 22675208]
- Foxp4 acts causally upstream of or within negative regulation of lung goblet cell differentiation [PMID 22675208]
- Foxp4 acts causally upstream of or within embryonic foregut morphogenesis [PMID 15361625]
- Foxp4 acts causally upstream of or within heart development [PMID 15361625]
- Foxp4 acts causally upstream of or within negative regulation of transcription by RNA polymerase II [PMID 14701752]
- Foxp4 acts causally upstream of or within lung secretory cell differentiation [PMID 22675208]
- Foxp4 has protein binding; input Foxp1 [PMID 14701752]
- Foxp4 has protein binding; input Foxp2 [PMID 14701752]